Components of the Hedgehog (Hh) Signaling Pathway and molecular sites targeted by Hh pathway inhibitors
Integrated QSAR study for inhibitors of hedgehog signal pathway against multiple cell lines:a collaborative filtering method. Jun Gao, et al. BMC Bioinformatics. 2012;13:186-186. PMC3522553, F1

Automatic matches of the figure's words to Homo sapiens gene names (unchecked): SHH, SMO, SUFU
